11-cis-3-hydroxyretinal-RBPs (cpd21792) in ModelSEED biochemistry

formula C20H28O2R, charge 0; SMILES *~O=C/C=C(C)/C=C\C=C(C)\C=C\C1=C(C)CC(O)CC1(C)C

Synonyms: an 11-cis-3-hydroxyretinal-[retinoid-binding protein]

MetaCyc 11-cis-3-hydroxyretinal-RBPs

Formed in:
- NADP + 11-cis-3-hydroxyretinol-RBPs <=> NADPH + H+ + 11-cis-3-hydroxyretinal-RBPs (rxn23626, EC 1.1.1.-)
Consumed in:
- 11-cis-3-hydroxyretinal-RBPs + Aporhodopsins <=> Retinoid-binding-proteins + Rhodopsins (rxn23618)
- 11-cis-3-hydroxyretinal-RBPs + Apo-Rhodopsin-Rh1 <=> H2O + H+ + Retinoid-binding-proteins + Rhodopsin-Rh1 (rxn42276)